WNT signaling (part 2 of 2)
Signalling map from SPIKE. Organism: Homo sapiens.

- SFRP5 inhibits (-) WNT2 [PMID 15828241, 17160558]
- SFRP5 inhibits (-) WNT16 [PMID 15828241, 17160558]
- SFRP5 inhibits (-) WNT11 [PMID 15828241, 17160558]
- SFRP5 inhibits (-) WNT4 [PMID 15828241, 17160558]
- SFRP5 inhibits (-) WNT10B [PMID 15828241, 17160558]
- SFRP5 inhibits (-) WNT1 [PMID 15828241, 17160558]
- SFRP5 inhibits (-) FZD1 [PMID 10347172, 15828241]
- SFRP5 inhibits (-) FZD10 [PMID 10347172, 15828241]
- SFRP5 inhibits (-) FZD2 [PMID 10347172, 15828241]
- SFRP5 inhibits (-) FZD3 [PMID 10347172, 15828241]
- SFRP5 inhibits (-) FZD4 [PMID 10347172, 15828241]
- SFRP5 inhibits (-) FZD5 [PMID 10347172, 15828241]
- SFRP5 inhibits (-) FZD6 [PMID 10347172, 15828241]
- SFRP5 inhibits (-) FZD7 [PMID 10347172, 15828241]
- SFRP5 inhibits (-) FZD8 [PMID 10347172, 15828241]
- SFRP5 inhibits (-) FZD9 [PMID 10347172, 15828241]
- SFRP5 inhibits (-) WNT5A [PMID 15828241, 17160558]
- CER1 inhibits (-) WNT3A [PMID 12775774]
- CER1 inhibits (-) WNT5B [PMID 12775774]
- CER1 inhibits (-) WNT10A [PMID 12775774]
- CER1 inhibits (-) WNT9B [PMID 12775774]
- CER1 inhibits (-) WNT9A [PMID 12775774]
- CER1 inhibits (-) WNT2B [PMID 12775774]
- CER1 inhibits (-) WNT8B [PMID 12775774]
- CER1 inhibits (-) WNT8A [PMID 12775774]
- CER1 inhibits (-) WNT7B [PMID 12775774]
- CER1 inhibits (-) WNT7A [PMID 12775774]
- CER1 inhibits (-) WNT6 [PMID 12775774]
- CER1 inhibits (-) WNT3 [PMID 12775774]
- CER1 inhibits (-) WNT2 [PMID 12775774]
- CER1 inhibits (-) WNT16 [PMID 12775774]
- CER1 inhibits (-) WNT11 [PMID 12775774]
- CER1 inhibits (-) WNT4 [PMID 12775774]
- CER1 inhibits (-) WNT10B [PMID 12775774]
- CER1 inhibits (-) WNT1 [PMID 12775774]
- CER1 inhibits (-) WNT5A [PMID 12775774]
- PORCN activates (+) WNT3A [PMID 17546031, 19681149]
- PORCN activates (+) WNT5B [PMID 17546031, 19681149]
- PORCN activates (+) WNT10A [PMID 17546031, 19681149]
- PORCN activates (+) WNT9B [PMID 17546031, 19681149]
- PORCN activates (+) WNT9A [PMID 17546031, 19681149]
- PORCN activates (+) WNT2B [PMID 17546031, 19681149]
- PORCN activates (+) WNT8B [PMID 17546031, 19681149]
- PORCN activates (+) WNT8A [PMID 17546031, 19681149]
- PORCN activates (+) WNT7B [PMID 17546031, 19681149]
- PORCN activates (+) WNT7A [PMID 17546031, 19681149]
- PORCN activates (+) WNT6 [PMID 17546031, 19681149]
- PORCN activates (+) WNT3 [PMID 17546031, 19681149]
- PORCN activates (+) WNT2 [PMID 17546031, 19681149]
- PORCN activates (+) WNT16 [PMID 17546031, 19681149]
- PORCN activates (+) WNT11 [PMID 17546031, 19681149]
- PORCN activates (+) WNT4 [PMID 17546031, 19681149]
- PORCN activates (+) WNT10B [PMID 17546031, 19681149]
- PORCN activates (+) WNT1 [PMID 17546031, 19681149]
- PORCN activates (+) WNT5A [PMID 17546031, 19681149]
- WIF1 inhibits (-) WNT3A [PMID 20197388, 21652676]
- WIF1 inhibits (-) WNT5B [PMID 20197388, 21652676]
- WIF1 inhibits (-) WNT10A [PMID 20197388, 21652676]
- WIF1 inhibits (-) WNT9B [PMID 20197388, 21652676]
- WIF1 inhibits (-) WNT9A [PMID 20197388, 21652676]
- WIF1 inhibits (-) WNT2B [PMID 20197388, 21652676]
- WIF1 inhibits (-) WNT8B [PMID 20197388, 21652676]
- WIF1 inhibits (-) WNT8A [PMID 20197388, 21652676]
- WIF1 inhibits (-) WNT7B [PMID 20197388, 21652676]
- WIF1 inhibits (-) WNT7A [PMID 20197388, 21652676]
- WIF1 inhibits (-) WNT6 [PMID 20197388, 21652676]
- WIF1 inhibits (-) WNT3 [PMID 20197388, 21652676]
- WIF1 inhibits (-) WNT2 [PMID 20197388, 21652676]
- WIF1 inhibits (-) WNT16 [PMID 20197388, 21652676]
- WIF1 inhibits (-) WNT11 [PMID 20197388, 21652676]
- WIF1 inhibits (-) WNT4 [PMID 20197388, 21652676]
- WIF1 inhibits (-) WNT10B [PMID 20197388, 21652676]
- WIF1 inhibits (-) WNT1 [PMID 20197388, 21652676]
- WIF1 inhibits (-) WNT5A [PMID 20197388, 21652676]
- WNT3A activates (+) FZD1 [PMID 19279717]
- WNT3A activates (+) FZD10 [PMID 19279717]
- WNT3A activates (+) FZD2 [PMID 19279717]
- WNT3A activates (+) FZD3 [PMID 19279717]
- WNT3A activates (+) FZD4 [PMID 19279717]
- WNT3A activates (+) FZD5 [PMID 19279717]
- WNT3A activates (+) FZD6 [PMID 19279717]
- WNT3A activates (+) FZD7 [PMID 19279717]
- WNT3A activates (+) FZD8 [PMID 19279717]
- WNT3A activates (+) FZD9 [PMID 19279717]
- WNT3A activates (+) Frizzled-LRP5/6 WNT receptor by physical interaction [PMID 12729465, 17188462]
- WNT5B activates (+) FZD1 [PMID 19279717]
- WNT5B activates (+) FZD10 [PMID 19279717]
- WNT5B activates (+) FZD2 [PMID 19279717]
- WNT5B activates (+) FZD3 [PMID 19279717]
- WNT5B activates (+) FZD4 [PMID 19279717]
- WNT5B activates (+) FZD5 [PMID 19279717]
- WNT5B activates (+) FZD6 [PMID 19279717]
- WNT5B activates (+) FZD7 [PMID 19279717]
- WNT5B activates (+) FZD8 [PMID 19279717]
- WNT5B activates (+) FZD9 [PMID 19279717]
- WNT5B activates (+) Frizzled-LRP5/6 WNT receptor by physical interaction [PMID 12729465, 17188462]
- WNT10A activates (+) FZD1 [PMID 19279717]
- WNT10A activates (+) FZD10 [PMID 19279717]
- WNT10A activates (+) FZD2 [PMID 19279717]
- WNT10A activates (+) FZD3 [PMID 19279717]
- WNT10A activates (+) FZD4 [PMID 19279717]
- WNT10A activates (+) FZD5 [PMID 19279717]
- WNT10A activates (+) FZD6 [PMID 19279717]
- WNT10A activates (+) FZD7 [PMID 19279717]
- WNT10A activates (+) FZD8 [PMID 19279717]
- WNT10A activates (+) FZD9 [PMID 19279717]
- WNT10A activates (+) Frizzled-LRP5/6 WNT receptor by physical interaction [PMID 12729465, 17188462]
- WNT9B activates (+) FZD1 [PMID 19279717]
- WNT9B activates (+) FZD10 [PMID 19279717]
- WNT9B activates (+) FZD2 [PMID 19279717]
- WNT9B activates (+) FZD3 [PMID 19279717]
- WNT9B activates (+) FZD4 [PMID 19279717]
- WNT9B activates (+) FZD5 [PMID 19279717]
- WNT9B activates (+) FZD6 [PMID 19279717]
- WNT9B activates (+) FZD7 [PMID 19279717]
- WNT9B activates (+) FZD8 [PMID 19279717]
- WNT9B activates (+) FZD9 [PMID 19279717]
- WNT9B activates (+) Frizzled-LRP5/6 WNT receptor by physical interaction [PMID 12729465, 17188462]
- WNT9A activates (+) FZD1 [PMID 19279717]
- WNT9A activates (+) FZD10 [PMID 19279717]
- WNT9A activates (+) FZD2 [PMID 19279717]
- WNT9A activates (+) FZD3 [PMID 19279717]
- WNT9A activates (+) FZD4 [PMID 19279717]
- WNT9A activates (+) FZD5 [PMID 19279717]
- WNT9A activates (+) FZD6 [PMID 19279717]
- WNT9A activates (+) FZD7 [PMID 19279717]
- WNT9A activates (+) FZD8 [PMID 19279717]
- WNT9A activates (+) FZD9 [PMID 19279717]
- WNT9A activates (+) Frizzled-LRP5/6 WNT receptor by physical interaction [PMID 12729465, 17188462]
- WNT2B activates (+) FZD1 [PMID 19279717]
- WNT2B activates (+) FZD10 [PMID 19279717]
- WNT2B activates (+) FZD2 [PMID 19279717]
- WNT2B activates (+) FZD3 [PMID 19279717]
- WNT2B activates (+) FZD4 [PMID 19279717]
- WNT2B activates (+) FZD5 [PMID 19279717]
- WNT2B activates (+) FZD6 [PMID 19279717]
- WNT2B activates (+) FZD7 [PMID 19279717]
- WNT2B activates (+) FZD8 [PMID 19279717]
- WNT2B activates (+) FZD9 [PMID 19279717]
- WNT2B activates (+) Frizzled-LRP5/6 WNT receptor by physical interaction [PMID 12729465, 17188462]
- WNT8B activates (+) FZD1 [PMID 19279717]
- WNT8B activates (+) FZD10 [PMID 19279717]
- WNT8B activates (+) FZD2 [PMID 19279717]
- WNT8B activates (+) FZD3 [PMID 19279717]
- WNT8B activates (+) FZD4 [PMID 19279717]
- WNT8B activates (+) FZD5 [PMID 19279717]
- WNT8B activates (+) FZD6 [PMID 19279717]
- WNT8B activates (+) FZD7 [PMID 19279717]
- WNT8B activates (+) FZD8 [PMID 19279717]
- WNT8B activates (+) FZD9 [PMID 19279717]
- WNT8B activates (+) Frizzled-LRP5/6 WNT receptor by physical interaction [PMID 12729465, 17188462]
- WNT8A activates (+) FZD1 [PMID 19279717]
- WNT8A activates (+) FZD10 [PMID 19279717]
- WNT8A activates (+) FZD2 [PMID 19279717]
- WNT8A activates (+) FZD3 [PMID 19279717]
- WNT8A activates (+) FZD4 [PMID 19279717]
- WNT8A activates (+) FZD5 [PMID 19279717]
- WNT8A activates (+) FZD6 [PMID 19279717]
- WNT8A activates (+) FZD7 [PMID 19279717]
- WNT8A activates (+) FZD8 [PMID 19279717]
- WNT8A activates (+) FZD9 [PMID 19279717]
- WNT8A activates (+) Frizzled-LRP5/6 WNT receptor by physical interaction [PMID 12729465, 17188462]
- WNT7B activates (+) FZD1 [PMID 19279717]
- WNT7B activates (+) FZD10 [PMID 19279717]
- WNT7B activates (+) FZD2 [PMID 19279717]
- WNT7B activates (+) FZD3 [PMID 19279717]
- WNT7B activates (+) FZD4 [PMID 19279717]
- WNT7B activates (+) FZD5 [PMID 19279717]
- WNT7B activates (+) FZD6 [PMID 19279717]
- WNT7B activates (+) FZD7 [PMID 19279717]
- WNT7B activates (+) FZD8 [PMID 19279717]
- WNT7B activates (+) FZD9 [PMID 19279717]
- WNT7B activates (+) Frizzled-LRP5/6 WNT receptor by physical interaction [PMID 12729465, 17188462]
- WNT7A activates (+) FZD1 [PMID 19279717]
- WNT7A activates (+) FZD10 [PMID 19279717]
- WNT7A activates (+) FZD2 [PMID 19279717]
- WNT7A activates (+) FZD3 [PMID 19279717]
- WNT7A activates (+) FZD4 [PMID 19279717]
- WNT7A activates (+) FZD5 [PMID 19279717]
- WNT7A activates (+) FZD6 [PMID 19279717]
- WNT7A activates (+) FZD7 [PMID 19279717]
- WNT7A activates (+) FZD8 [PMID 19279717]
- WNT7A activates (+) FZD9 [PMID 19279717]
- WNT7A activates (+) Frizzled-LRP5/6 WNT receptor by physical interaction [PMID 12729465, 17188462]
- WNT6 activates (+) FZD1 [PMID 19279717]
- WNT6 activates (+) FZD10 [PMID 19279717]
- WNT6 activates (+) FZD2 [PMID 19279717]
- WNT6 activates (+) FZD3 [PMID 19279717]
- WNT6 activates (+) FZD4 [PMID 19279717]
- WNT6 activates (+) FZD5 [PMID 19279717]
- WNT6 activates (+) FZD6 [PMID 19279717]
- WNT6 activates (+) FZD7 [PMID 19279717]
- WNT6 activates (+) FZD8 [PMID 19279717]
- WNT6 activates (+) FZD9 [PMID 19279717]
- WNT6 activates (+) Frizzled-LRP5/6 WNT receptor by physical interaction [PMID 12729465, 17188462]
- WNT3 activates (+) FZD1 [PMID 19279717]
- WNT3 activates (+) FZD10 [PMID 19279717]
- WNT3 activates (+) FZD2 [PMID 19279717]
- WNT3 activates (+) FZD3 [PMID 19279717]
- WNT3 activates (+) FZD4 [PMID 19279717]
- WNT3 activates (+) FZD5 [PMID 19279717]
- WNT3 activates (+) FZD6 [PMID 19279717]
- WNT3 activates (+) FZD7 [PMID 19279717]
- WNT3 activates (+) FZD8 [PMID 19279717]
- WNT3 activates (+) FZD9 [PMID 19279717]
- WNT3 activates (+) Frizzled-LRP5/6 WNT receptor by physical interaction [PMID 12729465, 17188462]
- WNT2 activates (+) FZD1 [PMID 19279717]
- WNT2 activates (+) FZD10 [PMID 19279717]
- WNT2 activates (+) FZD2 [PMID 19279717]
- WNT2 activates (+) FZD3 [PMID 19279717]
- WNT2 activates (+) FZD4 [PMID 19279717]
- WNT2 activates (+) FZD5 [PMID 19279717]
- WNT2 activates (+) FZD6 [PMID 19279717]
- WNT2 activates (+) FZD7 [PMID 19279717]
- WNT2 activates (+) FZD8 [PMID 19279717]
- WNT2 activates (+) FZD9 [PMID 19279717]
- WNT2 activates (+) Frizzled-LRP5/6 WNT receptor by physical interaction [PMID 12729465, 17188462]
- WNT16 activates (+) FZD1 [PMID 19279717]
- WNT16 activates (+) FZD10 [PMID 19279717]
- WNT16 activates (+) FZD2 [PMID 19279717]
- WNT16 activates (+) FZD3 [PMID 19279717]
- WNT16 activates (+) FZD4 [PMID 19279717]
- WNT16 activates (+) FZD5 [PMID 19279717]
- WNT16 activates (+) FZD6 [PMID 19279717]
- WNT16 activates (+) FZD7 [PMID 19279717]
- WNT16 activates (+) FZD8 [PMID 19279717]
- WNT16 activates (+) FZD9 [PMID 19279717]
- WNT16 activates (+) Frizzled-LRP5/6 WNT receptor by physical interaction [PMID 12729465, 17188462]
- PFN3 activates (+) ACTG2 by physical interaction [PMID 9409807]
- PFN3 activates (+) ACTG1 by physical interaction [PMID 9409807]
- PFN3 activates (+) ACTC1 by physical interaction [PMID 9409807]
- PFN3 activates (+) ACTBL2 by physical interaction [PMID 9409807]
- PFN3 activates (+) ACTA2 by physical interaction [PMID 9409807]
- PFN3 activates (+) ACTA1 by physical interaction [PMID 9409807]
- PFN3 activates (+) ACTB by physical interaction [PMID 9409807]
- PFN4 activates (+) ACTG2 by physical interaction [PMID 9409807]
- PFN4 activates (+) ACTG1 by physical interaction [PMID 9409807]
- PFN4 activates (+) ACTC1 by physical interaction [PMID 9409807]
- PFN4 activates (+) ACTBL2 by physical interaction [PMID 9409807]
- PFN4 activates (+) ACTA2 by physical interaction [PMID 9409807]
- PFN4 activates (+) ACTA1 by physical interaction [PMID 9409807]
- PFN4 activates (+) ACTB by physical interaction [PMID 9409807]
- Caseine Kinase 2 activates (+) CDH1 by phosphorylation [PMID 10671552]
- Caseine Kinase 2 activates (+) CTNNB1 by phosphorylation [PMID 12432063, 12700239]
- Caseine Kinase 2 activates (+) APC by phosphorylation [PMID 15649893]
- Caseine Kinase 2 activates (+) DVL1 by phosphorylation [PMID 10806215]
- Caseine Kinase 2 activates (+) DVL2 by phosphorylation [PMID 10806215]
- Caseine Kinase 2 activates (+) DVL3 by phosphorylation [PMID 10806215]
- DIXDC1 inhibits (-) AXIN1 by physical interaction [PMID 15262978]
- DIXDC1 inhibits (-) MAP3K4 by physical interaction [PMID 15262978]
- DIXDC1 activates (+) DVL1 by physical interaction [PMID 21189423]
- DIXDC1 activates (+) DVL2 by physical interaction [PMID 21189423]
- DIXDC1 activates (+) DVL3 by physical interaction [PMID 21189423]
- CSNK1A1 activates (+) AXIN1 by phosphorylation [PMID 17318175]
- CSNK1A1 activates (+) LRP6 by phosphorylation [PMID 20229235]
- CSNK1A1 inhibits (-) LEF1 by phosphorylation [PMID 15747065]
- CSNK1A1 inhibits (-) CTNNB1 by phosphorylation [PMID 20699366]
- AKT1 activates (+) EP300 by phosphorylation [PMID 19158375]
- AKT1 inhibits (-) TSC2 by phosphorylation [PMID 15661536, 16288292]
- AKT1 inhibits (-) GSK3B by phosphorylation [PMID 11278246, 17623045, 18387957]
- EP300 activates (+) CTNNB1 by acetylation [PMID 15060161]
- TSC2 inhibits (-) beta catenin phosphrylation (pre-destruction complex) by physical interaction [PMID 15972957]
- beta catenin phosphrylation (pre-destruction complex) activates (+) GSK3B by physical interaction [PMID 16568235]
- ARHGEF19 activates (+) CDC42 [PMID 15485661]
- ARHGEF19 activates (+) RHOA [PMID 15485661]
- ARHGEF19 activates (+) RAC1 [PMID 15485661]
- DACT1 inhibits (-) DVL1 by physical interaction [PMID 16446366]
- DACT1 inhibits (-) DVL2 by physical interaction [PMID 16446366]
- DACT1 inhibits (-) DVL3 by physical interaction [PMID 16446366]
- DACT2 inhibits (-) DVL1 by physical interaction [PMID 16446366]
- DACT2 inhibits (-) DVL2 by physical interaction [PMID 16446366]
- DACT2 inhibits (-) DVL3 by physical interaction [PMID 16446366]
- DACT3 inhibits (-) DVL1 by physical interaction [PMID 16446366]
- DACT3 inhibits (-) DVL2 by physical interaction [PMID 16446366]
- DACT3 inhibits (-) DVL3 by physical interaction [PMID 16446366]
- KLHL12-Cullin-3 ubiquitin ligase  inhibits (-) DVL1 by polyubiquitination [PMID 16547521]
- KLHL12-Cullin-3 ubiquitin ligase  inhibits (-) DVL2 by polyubiquitination [PMID 16547521]
- KLHL12-Cullin-3 ubiquitin ligase  inhibits (-) DVL3 by polyubiquitination [PMID 16547521]
- NXN inhibits (-) DVL1 by physical interaction [PMID 20187711]
- NXN inhibits (-) DVL2 by physical interaction [PMID 20187711]
- NXN inhibits (-) DVL3 by physical interaction [PMID 20187711]
- PPP2CA inhibits (-) AXIN1 by dephosphorylation [PMID 10644691]
- PPP2CA activates (+) CTNNB1 by phosphorylation [PMID 19061640]
- PPP2CA inhibits (-) APC by dephosphorylation [PMID 10698523]
- PRICKLE2 inhibits (-) DVL1 by physical interaction [PMID 19788910]
- PRICKLE2 inhibits (-) DVL2 by physical interaction [PMID 19788910]
- PRICKLE2 inhibits (-) DVL3 by physical interaction [PMID 19788910]
- PRICKLE3 inhibits (-) DVL1 by physical interaction [PMID 19788910]
- PRICKLE3 inhibits (-) DVL2 by physical interaction [PMID 19788910]
- PRICKLE3 inhibits (-) DVL3 by physical interaction [PMID 19788910]
- PRICKLE4 inhibits (-) DVL1 by physical interaction [PMID 19788910]
- PRICKLE4 inhibits (-) DVL2 by physical interaction [PMID 19788910]
- PRICKLE4 inhibits (-) DVL3 by physical interaction [PMID 19788910]
- SIRT1 activates (+) DVL1 by physical interaction [PMID 20439735]
- SIRT1 activates (+) DVL2 by physical interaction [PMID 20439735]
- SIRT1 activates (+) DVL3 by physical interaction [PMID 20439735]
- ANKRD6 activates (+) CSNK1E by physical interaction [PMID 12183362]
- ANKRD6 activates (+) DVL1 by physical interaction. Zebrafish [PMID 17032765]
- ARHGEF7 activates (+) CDC42 [PMID 16983070]
- ARHGEF7 activates (+) RAC1 [PMID 16983070]
- CDC42 activates (+) PAK1 by physical interaction [PMID 8107774, 21070974]
- CDC42 activates (+) MAP3K4 by physical interaction [PMID 9305638]
- Calcium-Calmodulin complex activates (+) PPP3 (Calcineurin) regulatory and catalytic subunits by physical interaction [PMID 21443864]
- Calcium-Calmodulin complex activates (+) CAMK-II (A-B-G-D) by physical interaction [PMID 19422097]
- PPP3 (Calcineurin) regulatory and catalytic subunits activates (+) NFATC4 by dephosphorylation [PMID 12791979]
- PPP3 (Calcineurin) regulatory and catalytic subunits activates (+) NFATC3 by dephosphorylation [PMID 12791979]
- PPP3 (Calcineurin) regulatory and catalytic subunits activates (+) NFATC1 by dephosphorylation [PMID 12791979]
- PPP3 (Calcineurin) regulatory and catalytic subunits activates (+) NFAT5 by dephosphorylation [PMID 12791979]
- PPP3 (Calcineurin) regulatory and catalytic subunits activates (+) NFATC2 by dephosphorylation [PMID 12791979]
- CAMK-II (A-B-G-D) activates (+) NFATC4 by hydroxylation [PMID 18296599]
- CAMK-II (A-B-G-D) activates (+) NFATC3 by hydroxylation [PMID 18296599]
- CAMK-II (A-B-G-D) activates (+) NFATC1 by hydroxylation [PMID 18296599]
- CAMK-II (A-B-G-D) activates (+) NFAT5 by hydroxylation [PMID 18296599]
- CAMK-II (A-B-G-D) activates (+) MAP3K7 by phosphorylation [PMID 12482967, 21181886]
- CAMK-II (A-B-G-D) activates (+) NFATC2 by hydroxylation [PMID 18296599]
- MAP3K7 activates (+) NLK. Extracted automatically from Kegg XML filespath:hsa04520 [PMID 7693453, 10377264, 10391247, 10823839, 11071635, 11404460, 12709429, 15082531, 15640443]
- MAP3K7 activates (+) MAP2K4 by phosphorylation. Generated from PID catalysis pid_i_200484_activator_1 and reaction (pid_i_200484) [PMID 12556533]
- NLK inhibits (-) LEG/TCF-BETA CATENIN by phosphorylation [PMID 12901858]
- GRB2 activates (+) RHOU by physical interaction [PMID 15556869]
- GRB2 activates (+) PAK1 by physical interaction [PMID 12522133]
- NKD1 inhibits (-) CTNNB1 by physical interaction [PMID 21490931]
- NKD1 inhibits (-) DVL3 by physical interaction [PMID 19956716]
- Protein kinase, cAMP-dependent inhibits (-) FRAT1 by phosphorylation [PMID 16982607]
- Protein kinase, cAMP-dependent activates (+) LRP6 by phosphorylation [PMID 18981475, 20229235]
- FRAT1 inhibits (-) GSK3B by physical interaction [PMID 16982607, 18498136]
- SMURF1 inhibits (-) PRICKLE1 by ubiquitination [PMID 19379695]
- SMURF1 inhibits (-) RHOA by ubiquitination [PMID 15761148]
- SOST inhibits (-) LRP5 by physical interaction [PMID 15778503, 20473488]
- SOST inhibits (-) LRP6 by physical interaction [PMID 15778503, 20473488]
- TP53 activates (+) DKK1 by transcription regulation. Automated transfer [PMID 18431400]
- TP53 inhibits (-) APC by transcription regulation. Investigators also found that phosphorylation of the  Ser15 and Ser392 residues conferred p53 activation of  the adenomatosis polyposis coli (APC) gene, whereas  non-phosphorylated p53 served as a repressor of APC. [PMID 18431400]
- DKK1 inhibits (-) LRP5 by physical interaction [PMID 11516963]
- DKK1 inhibits (-) LRP6 by physical interaction [PMID 11516963]
- LRP5 inhibits (-) GSK3B by physical interaction [PMID 21606194]
- ARHGEF18 activates (+) RHOA [PMID 18256687, 20810787]
- ARHGEF2 activates (+) RHOA [PMID 20810787]
- CALCOCO1 activates (+) LEG/TCF-BETA CATENIN by physical interaction [PMID 18218142]
- CCDC88C inhibits (-) DVL1 by physical interaction [PMID 14750955]
- CREBBP inhibits (-) CTNNB1 by physical interaction [PMID 17410209]
- CSNK1A1L activates (+) LRP6 by phosphorylation [PMID 20229235]
- CSNK1D activates (+) LRP6 by phosphorylation [PMID 20229235]
- CSNK1G1 activates (+) LRP6 by phosphorylation [PMID 20229235]
- CSNK1G2 activates (+) LRP6 by phosphorylation [PMID 20229235]
- CSNK1G3 activates (+) LRP6 by phosphorylation [PMID 20229235]
- CTBP1 inhibits (-) TCF7L2 by physical interaction. TCF4 is one of the synonimes for TCF7L2!! [PMID 12711682]
- DAB2 activates (+) AXIN1 by physical interaction. Zebra fish. Dab2 stabilizes Axin and attenuates Wnt/beta-catenin signaling by preventing PP1 from binding Axin. [PMID 19581931]
- ERG activates (+) WNT11 by transcription regulation [PMID 21242973]
- WNT11 activates (+) FZD1 [PMID 19279717]
- WNT11 activates (+) FZD10 [PMID 19279717]
- WNT11 activates (+) FZD2 [PMID 19279717]
- WNT11 activates (+) FZD3 [PMID 19279717]
- WNT11 activates (+) FZD4 [PMID 19279717]
- WNT11 activates (+) FZD5 [PMID 19279717]
- WNT11 activates (+) FZD6 [PMID 19279717]
- WNT11 activates (+) FZD7 [PMID 19279717]
- WNT11 activates (+) FZD8 [PMID 19279717]
- WNT11 activates (+) FZD9 [PMID 19279717]
- WNT11 activates (+) Frizzled-LRP5/6 WNT receptor by physical interaction [PMID 12729465, 17188462]
- ESR1 activates (+) WNT4 by transcription regulation [PMID 20126574]
- WNT4 activates (+) FZD1 [PMID 19279717]
- WNT4 activates (+) FZD10 [PMID 19279717]
- WNT4 activates (+) FZD2 [PMID 19279717]
- WNT4 activates (+) FZD3 [PMID 19279717]
- WNT4 activates (+) FZD4 [PMID 19279717]
- WNT4 activates (+) FZD5 [PMID 19279717]
- WNT4 activates (+) FZD6 [PMID 19279717]
- WNT4 activates (+) FZD7 [PMID 19279717]
- WNT4 activates (+) FZD8 [PMID 19279717]
- WNT4 activates (+) FZD9 [PMID 19279717]
- WNT4 activates (+) Frizzled-LRP5/6 WNT receptor by physical interaction [PMID 12729465, 17188462]
- FLNA activates (+) Actin polymerization [PMID 17469336]
- FOXO1-CEBPB inhibits (-) WNT10B by transcription regulation [PMID 21760632]
- WNT10B activates (+) FZD1 [PMID 19279717]
- WNT10B activates (+) FZD10 [PMID 19279717]
- WNT10B activates (+) FZD2 [PMID 19279717]
- WNT10B activates (+) FZD3 [PMID 19279717]
- WNT10B activates (+) FZD4 [PMID 19279717]
- WNT10B activates (+) FZD5 [PMID 19279717]
- WNT10B activates (+) FZD6 [PMID 19279717]
- WNT10B activates (+) FZD7 [PMID 19279717]
- WNT10B activates (+) FZD8 [PMID 19279717]
- WNT10B activates (+) FZD9 [PMID 19279717]
- WNT10B activates (+) Frizzled-LRP5/6 WNT receptor by physical interaction [PMID 12729465, 17188462]
- INVS inhibits (-) DVL1 by physical interaction. Zebrafish abd Xenopus

inversin targets Dvl1 for proteasome-dependent degradation [PMID 15852005, 20798123]
- MARK2 activates (+) DVL3 by phosphorylation [PMID 11433294, 20215527]
- MIR135B inhibits (-) APC. Luciferase activity assay [PMID 18632633]
- MIR184 inhibits (-) NFATC2. Luciferase activity assay [PMID 19286996]
- MIR200A inhibits (-) CTNNB1. Luciferase activity assay [PMID 19703993]
- MIR27A inhibits (-) APC by mrna stability [PMID 20708603]
- MIR34A inhibits (-) WNT1. Luciferase activity assay [PMID 19398721]
- MIR96 inhibits (-) RYK. Luciferase activity assay [PMID 19363479]
- MIRLET7E inhibits (-) WNT1. Luciferase activity assay [PMID 19398721]
- MMP14 inhibits (-) PTK7 by protein degradation [PMID 20837484]
- MTA1 activates (+) WNT1 by transcription regulation [PMID 20682799]
- NDP activates (+) FZD4 by physical interaction [PMID 20427659]
- NET1 activates (+) RHOA. Although shown here in Xenopus, it is also known in human [PMID 15008826]
- Nuclear factor kappa-B activates (+) WNT5A by transcription regulation [PMID 16601243, 19424602]
- PIAS4 activates (+) TCF7L2 by sumoylation. Note: TCF4 (GeneID: 6925) and TCF7L2 (GeneID: 6934) loci share the TCF4 symbol/alias in common. TCF4 is a widely used alternative name for T-cell-specific transcription factor 4 (TCF7L2) conflicting with the official symbol for transcription factor 4 (TCF4).

But see also J Immunol 2004;173;6189-6199 - I t seems that the efect is not high [PMID 12727872]
- RANBP2 activates (+) TCF7L2 by sumoylation [PMID 12727872, 18439914]
- SCF-beta-TrCP complex [cytosol] inhibits (-) CTNNB1 by ubiquitination [PMID 19061640]
- SCYL2 inhibits (-) FZD5 [PMID 19643732]
- SDC4 activates (+) DVL1 by physical interaction. Xenopus
Zebrafish [PMID 16604063, 18403410]
- SENP2 inhibits (-) TCF7L2 by desumoylation [PMID 12727872, 18439914]
- SIAH1 inhibits (-) CTNNB1 by ubiquitination [PMID 11389840]
- SIX3 inhibits (-) WNT1. Six3  is a direct histone deacetylase inhibitor-dependent repressor of Wnt1 transcription [PMID 20682799]
- WNT1 activates (+) PAX2 [PMID 18495817]
- WNT1 activates (+) FZD1 [PMID 19279717]
- WNT1 activates (+) FZD10 [PMID 19279717]
- WNT1 activates (+) FZD2 [PMID 19279717]
- WNT1 activates (+) FZD3 [PMID 19279717]
- WNT1 activates (+) FZD4 [PMID 19279717]
- WNT1 activates (+) FZD5 [PMID 19279717]
- WNT1 activates (+) FZD6 [PMID 19279717]
- WNT1 activates (+) FZD7 [PMID 19279717]
- WNT1 activates (+) FZD8 [PMID 19279717]
- WNT1 activates (+) FZD9 [PMID 19279717]
- WNT1 activates (+) Frizzled-LRP5/6 WNT receptor by physical interaction [PMID 12729465, 17188462]
- SMAD1 activates (+) WNT5A by transcription regulation [PMID 19424602]
- SMAD4 activates (+) WNT5A by transcription regulation [PMID 19424602]
- SMAD5 activates (+) WNT5A by transcription regulation [PMID 19424602]
- SMAD6 activates (+) WNT5A by transcription regulation [PMID 19424602]
- SMAD7 activates (+) WNT5A by transcription regulation [PMID 19424602]
- SMAD9 activates (+) WNT5A by transcription regulation [PMID 19424602]
- SMURF2 inhibits (-) PRICKLE1 by ubiquitination [PMID 19379695]
- PRICKLE1 inhibits (-) DVL1 by physical interaction [PMID 19788910]
- PRICKLE1 inhibits (-) DVL2 by physical interaction [PMID 19788910]
- PRICKLE1 inhibits (-) DVL3 by physical interaction [PMID 19788910]
- SOX17 inhibits (-) LEG/TCF-BETA CATENIN by physical interaction [PMID 17875931]
- SOX4 activates (+) LEG/TCF-BETA CATENIN by physical interaction [PMID 17875931]
- STAT3 activates (+) WNT5A by transcription regulation [PMID 17203201, 19424602]
- WWOX inhibits (-) DVL2 by physical interaction [PMID 19465938]
- PFN1 activates (+) ACTG2 by physical interaction [PMID 9409807]
- PFN1 activates (+) ACTG1 by physical interaction [PMID 9409807]
- PFN1 activates (+) ACTC1 by physical interaction [PMID 9409807]
- PFN1 activates (+) ACTBL2 by physical interaction [PMID 9409807]
- PFN1 activates (+) ACTA2 by physical interaction [PMID 9409807]
- PFN1 activates (+) ACTA1 by physical interaction [PMID 9409807]
- PFN1 activates (+) ACTB by physical interaction [PMID 9409807]
- PFN2 activates (+) ACTG2 by physical interaction [PMID 9409807]
- PFN2 activates (+) ACTG1 by physical interaction [PMID 9409807]
- PFN2 activates (+) ACTC1 by physical interaction [PMID 9409807]
- PFN2 activates (+) ACTBL2 by physical interaction [PMID 9409807]
- PFN2 activates (+) ACTA2 by physical interaction [PMID 9409807]
- PFN2 activates (+) ACTA1 by physical interaction [PMID 9409807]
- PFN2 activates (+) ACTB by physical interaction [PMID 9409807]
- ROCK1 activates (+) PFN2 by phosphorylation [PMID 14517206]
- ROCK1 inhibits (-) myosin phosphatase by phosphorylation [PMID 19306866]
- ROCK1 activates (+) MYL7 by phosphorylation [PMID 8702756, 11283607]
- ROCK1 activates (+) MYL12B by phosphorylation [PMID 8702756, 11283607]
- ROCK1 activates (+) MYL10 by phosphorylation [PMID 8702756, 11283607]
- ROCK1 activates (+) MYL5 by phosphorylation [PMID 8702756, 11283607]
- ROCK1 activates (+) MYL12A by phosphorylation [PMID 8702756, 11283607]
- myosin phosphatase inhibits (-) MYL7 by dephosphorylation [PMID 15124925]
- myosin phosphatase inhibits (-) MYL12B by dephosphorylation [PMID 15124925]
- myosin phosphatase inhibits (-) MYL10 by dephosphorylation [PMID 15124925]
- myosin phosphatase inhibits (-) MYL5 by dephosphorylation [PMID 15124925]
- myosin phosphatase inhibits (-) MYL12A by dephosphorylation [PMID 15124925]
- MYL7 activates (+) myosin II [PMID 10047526]
- MYL12B activates (+) myosin II [PMID 10047526]
- MYL10 activates (+) myosin II [PMID 10047526]
- MYL5 activates (+) myosin II [PMID 10047526]
- MYL12A activates (+) myosin II [PMID 10047526]
- CSNK1E activates (+) LRP6 by phosphorylation [PMID 20229235]
- CSNK1E inhibits (-) CDH1 by phosphorylation [PMID 20940130]
- CSNK1E activates (+) CTNND1 by phosphorylation [PMID 20940130]
- CSNK1E activates (+) DVL1 by phosphorylation [PMID 14966280]
- CSNK1E activates (+) DVL2 by phosphorylation [PMID 14966280]
- CSNK1E activates (+) DVL3 by phosphorylation [PMID 14966280]
- LRP6 inhibits (-) GSK3B by physical interaction [PMID 21606194]
- CDH1 inhibits (-) CTNNB1 by physical interaction [PMID 10085258]
- CTNND1 activates (+) CSNK1E by physical interaction [PMID 20940130]
- DAAM1 activates (+) PFN1 by physical interaction [PMID 17021034]
- DAAM1 activates (+) RHOA [PMID 20810787]
- DAAM1 activates (+) DVL1 by physical interaction [PMID 11779461]
- RHOA activates (+) ROCK1 [PMID 15774750]
- FZD1 activates (+) DVL1 by physical interaction [PMID 14636582, 20940260]
- FZD1 activates (+) DVL2 by physical interaction [PMID 14636582, 20940260]
- FZD1 activates (+) DVL3 by physical interaction [PMID 14636582, 20940260]
- FZD10 activates (+) DVL1 by physical interaction [PMID 14636582, 20940260]
- FZD10 activates (+) DVL2 by physical interaction [PMID 14636582, 20940260]
- FZD10 activates (+) DVL3 by physical interaction [PMID 14636582, 20940260]
- FZD2 activates (+) DVL1 by physical interaction [PMID 14636582, 20940260]
- FZD2 activates (+) DVL2 by physical interaction [PMID 14636582, 20940260]
- FZD2 activates (+) DVL3 by physical interaction [PMID 14636582, 20940260]
- FZD3 activates (+) DVL1 by physical interaction [PMID 14636582, 20940260]
- FZD3 activates (+) DVL2 by physical interaction [PMID 14636582, 20940260]
- FZD3 activates (+) DVL3 by physical interaction [PMID 14636582, 20940260]
- FZD4 activates (+) DVL1 by physical interaction [PMID 14636582, 20940260]
- FZD4 activates (+) DVL2 by physical interaction [PMID 14636582, 20940260]
- FZD4 activates (+) DVL3 by physical interaction [PMID 14636582, 20940260]
- FZD5 activates (+) DVL1 by physical interaction [PMID 14636582, 20940260]
- FZD5 activates (+) DVL2 by physical interaction [PMID 14636582, 20940260]
- FZD5 activates (+) DVL3 by physical interaction [PMID 14636582, 20940260]
- FZD6 activates (+) DVL1 by physical interaction [PMID 14636582, 20940260]
- FZD6 activates (+) DVL2 by physical interaction [PMID 14636582, 20940260]
- FZD6 activates (+) DVL3 by physical interaction [PMID 14636582, 20940260]
- FZD7 activates (+) DVL1 by physical interaction [PMID 14636582, 20940260]
- FZD7 activates (+) DVL2 by physical interaction [PMID 14636582, 20940260]
- FZD7 activates (+) DVL3 by physical interaction [PMID 14636582, 20940260]
- FZD8 activates (+) DVL1 by physical interaction [PMID 14636582, 20940260]
- FZD8 activates (+) DVL2 by physical interaction [PMID 14636582, 20940260]
- FZD8 activates (+) DVL3 by physical interaction [PMID 14636582, 20940260]
- FZD9 activates (+) DVL1 by physical interaction [PMID 14636582, 20940260]
- FZD9 activates (+) DVL2 by physical interaction [PMID 14636582, 20940260]
- FZD9 activates (+) DVL3 by physical interaction [PMID 14636582, 20940260]
- LEF1 activates (+) PTK7 by transcription regulation [PMID 17671748]
- LEF1 activates (+) CDX4 by transcription regulation [PMID 20933081]
- LEF1 activates (+) CTNNB1 by physical interaction [PMID 8757136, 18391971]
- MAP2K4 activates (+) MAPK10 by phosphorylation [PMID 11369511]
- MAP2K4 activates (+) MAPK9 by phosphorylation [PMID 11369511]
- MAP2K4 activates (+) MAPK8 by phosphorylation [PMID 11369511]
- MAPK10 activates (+) JUN by phosphorylation [PMID 11369511]
- MAPK9 activates (+) JUN by phosphorylation [PMID 11369511]
- MAPK8 activates (+) JUN by phosphorylation. JNK (c-Jun N-terminal Kinase) phosphorylates several transcription factors including c-Jun after translocation to the nucleus.Generated from reactome catalysis protein_kinase_activity_of_JNK_P__cytosol_ and reaction Phosphorylation of c-Jun by Phospho-JNK [PMID 11369511]
- MAPK8 activates (+) ATF2 by phosphorylation [PMID 7737129]
- MAPK8 activates (+) filamentous actin by indirect [PMID 19502798]
- ATF2 activates (+) MMP2 by transcription regulation [PMID 17079470]
- RAC1 activates (+) PAK1 by physical interaction [PMID 7744004, 21070974]
- RAC1 activates (+) SET by physical interaction [PMID 17245428]
- RAC1 activates (+) MAP3K4 by physical interaction [PMID 9305638]
- PAK1 activates (+) CTNNB1 by phosphorylation [PMID 21822311]
- MAP3K4 activates (+) MAP2K4 by phosphorylation [PMID 15866172]
- TCF7 activates (+) PTK7 by transcription regulation [PMID 17671748]
- TCF7 activates (+) CDX4 by transcription regulation [PMID 20933081]
- TCF7 activates (+) CTNNB1 by physical interaction [PMID 8757136, 18391971]
- TCF7L1 activates (+) PTK7 by transcription regulation [PMID 17671748]
- TCF7L1 activates (+) CDX4 by transcription regulation [PMID 20933081]
- TCF7L1 activates (+) CTNNB1 by physical interaction [PMID 8757136, 18391971]
- TCF7L2 activates (+) PTK7 by transcription regulation [PMID 17671748]
- TCF7L2 activates (+) CDX4 by transcription regulation [PMID 20933081]
- TCF7L2 activates (+) CTNNB1 by physical interaction [PMID 8757136, 18391971]
- CTNNB1 activates (+) LEF1 by transcription regulation [PMID 17143293, 18391971]
- CTNNB1 activates (+) TCF7 by transcription regulation [PMID 17143293, 18391971]
- CTNNB1 activates (+) TCF7L1 by transcription regulation [PMID 17143293, 18391971]
- CTNNB1 activates (+) TCF7L2 by transcription regulation [PMID 17143293, 18391971]
- SMAD2 activates (+) WNT5A by transcription regulation [PMID 19424602]
- SMAD2 activates (+) LEG/TCF-BETA CATENIN by physical interaction [PMID 15292219]
- WNT5A activates (+) FZD1 [PMID 19279717]
- WNT5A activates (+) FZD10 [PMID 19279717]
- WNT5A activates (+) FZD2 by physical interaction [PMID 19910923]
- WNT5A activates (+) FZD2 [PMID 19279717]
- WNT5A activates (+) FZD3 [PMID 19279717]
- WNT5A activates (+) FZD4 [PMID 19279717]
- WNT5A activates (+) FZD5 by physical interaction [PMID 9054360]
- WNT5A activates (+) FZD5 [PMID 19279717]
- WNT5A activates (+) FZD6 [PMID 19279717]
- WNT5A activates (+) FZD7 [PMID 19279717]
- WNT5A activates (+) FZD8 [PMID 19279717]
- WNT5A activates (+) FZD9 [PMID 19279717]
- WNT5A activates (+) Frizzled-LRP5/6 WNT receptor by physical interaction [PMID 12729465, 17188462]
- WNT5A activates (+) ROR2 by physical interaction [PMID 18615587, 20215527]
- SMAD3 activates (+) WNT5A by transcription regulation [PMID 19424602]
- SMAD3 activates (+) LEG/TCF-BETA CATENIN by physical interaction [PMID 15292219]
- LEG/TCF-BETA CATENIN activates (+) SMAD2 by physical interaction [PMID 15292219]
- LEG/TCF-BETA CATENIN activates (+) SMAD3 by physical interaction [PMID 15292219]
- LEG/TCF-BETA CATENIN activates (+) IGF2BP1 by transcription regulation [PMID 19106159]
- LEG/TCF-BETA CATENIN activates (+) CCND1 by transcription regulation [PMID 19279717, 21056029]
- LEG/TCF-BETA CATENIN activates (+) SNAI2 by transcription regulation [PMID 20128911]
- LEG/TCF-BETA CATENIN activates (+) MYC by transcription regulation [PMID 17132729]
- APC inhibits (-) LEG/TCF-BETA CATENIN by physical interaction [PMID 9065401]
- DVL1 activates (+) DAAM1 by physical interaction [PMID 11779461]
- DVL1 activates (+) RAC1 by physical interaction [PMID 12533515, 15608632]
- DVL1 activates (+) VANGL1 by physical interaction [PMID 15456783]
- DVL1 inhibits (-) GSK3B by mrna stability [PMID 14734535, 16568235]
- DVL1 activates (+) VANGL2 by physical interaction [PMID 15456783]
- DVL2 activates (+) ARRB2 by physical interaction [PMID 12958364]
- DVL2 activates (+) VANGL1 by physical interaction [PMID 15456783]
- DVL2 inhibits (-) GSK3B by mrna stability [PMID 14734535, 16568235]
- DVL2 activates (+) VANGL2 by physical interaction [PMID 15456783]
- VANGL1 activates (+) DVL1 by physical interaction [PMID 16987888]
- VANGL1 activates (+) DVL2 by physical interaction [PMID 16987888]
- VANGL1 activates (+) DVL3 by physical interaction [PMID 16987888]
- DVL3 activates (+) VANGL1 by physical interaction [PMID 15456783]
- DVL3 inhibits (-) GSK3B by mrna stability [PMID 14734535, 16568235]
- DVL3 activates (+) VANGL2 by physical interaction [PMID 15456783]
- GSK3B inhibits (-) CTNNB1 by phosphorylation. Extracted automatically from Kegg XML filespath:hsa04310 [PMID 18387957]
- GSK3B activates (+) APC by phosphorylation [PMID 10698523]
- VANGL2 activates (+) DVL1 by physical interaction [PMID 16987888]
- VANGL2 activates (+) DVL2 by physical interaction [PMID 16987888]
- VANGL2 activates (+) DVL3 by physical interaction [PMID 16987888]
- beta catenin phosphrylation (pre-destruction complex) consists of GSK3B, APC, CTNNB1, CSNK1A1
- Catenin beta - E-cadherin consists of CTNNB1, CDH1
- Tuberous sclerosis complex consists of TSC2
- AP-1 Subtype II: cJun:ATF2 consists of ATF2, JUN
- Calcium-Calmodulin complex consists of Ca_2+
- Protein phosphatase 2A consists of PPP2CA
- LEG/TCF-BETA CATENIN consists of CTNNB1